Organism: Staphylococcus aureus (strain bovine RF122 / ET3-1)

Member: Probable quinol oxidase subunit 1, gene qoxB (SAB0926c), UniProt Q2YX15, EC 1.10.3.-
  2 a quinol + O2 = 2 a quinone + 2 H2O [RHEA:55376]
  Cofactors: Cu cation, ferriheme a
  Location: Cell membrane; Multi-pass membrane protein
  Function: Catalyzes quinol oxidation with the concomitant reduction of oxygen to water.

Pathway: oxidative phosphorylation (energy metabolism) in Staphylococcus aureus (strain bovine RF122 / ET3-1).
